COQ10B: pathway-derived functional interactions
Reactome functional interaction network. Organism: Homo sapiens.

COQ10B acts on [activation, catalysis] COA1.
COQ10B acts on [activation] MT-ND1, MT-ND2, MT-ND3, MT-ND4, MT-ND5, MT-ND6, NDUFA1, NDUFA10, NDUFA11, NDUFA12, NDUFA13, NDUFA2, NDUFA3, NDUFA5, NDUFA6, NDUFA7, NDUFA8, NDUFA9, NDUFAB1, NDUFB1, NDUFB10, NDUFB11, NDUFB2, NDUFB3, NDUFB4, NDUFB5, NDUFB6, NDUFB7, NDUFB8, NDUFB9, NDUFC1, NDUFC2, NDUFS1, NDUFS2, NDUFS3, NDUFS4, NDUFS5, NDUFS6, NDUFS7, NDUFS8, NDUFV1, NDUFV2, NDUFV3, TMEM186.
COQ10B acts on [catalysis, same complex] COA3.
COQ10B acts on [catalysis] CMC1, COX14, COX17, COX20, COX4I1, COX4I2, COX5A, COX6C, COX7B, COX7C, COX8A, COX8C, MT-CO1, MT-CO2, SMIM20, SURF1, TIMM21, TMEM177.
COQ10B is functionally linked, without direction, to [same complex] COA5, COX11, COX15, COX16, COX19, SCO1, SCO2.